Caption: Model of APC/C-mediated ubiquitination and degradation of αKNL2 in Arabidopsis. When αKNL2 accumulates excessively, the APC/C E3 ubiquitin ligase, activated by E1 and E2 enzymes, targets it through the D-box1 motif (shown in red). This recognition triggers polyubiquitination at lysine residues 336 and 339, directing the protein to proteasomal degradation (upper part). αKNL2 is shown in green, while white circles with question marks indicate unknown regulatory mechanisms. Ubiquitin molecules are depicted as dark pink circles labeled “Ub,” and the APC/C–CDC20 complex is shown in light red-pink. During early mitosis, αKNL2 is also degraded through the APC/C–CDC20 pathway (dashed inhibitory arrows), ensuring proper SAC function and promoting cell cycle progression (lower part). This model was created using BioRender.com
Paper: Ubiquitin-dependent proteolysis of KNL2 driven by APC/CCDC20 is critical for centromere integrity and mitotic fidelity. Manikandan Kalidass, et al. Plant Cell. 2025 Jul;37(7). PMC12231567, F8
Pathway figure: APC/C-mediated ubiquitination and degradation of AKNL2 in Arabidopsis
